P-type Na+ transporter
EC 7.2.2.3
Class: Translocases > Catalysing the translocation of inorganic cations > Linked to the hydrolysis of a nucleoside triphosphate
Systematic name: ATP phosphohydrolase (P-type, Na+-exporting)
Also called: Na+-exporting ATPase (ambiguous); ENA1 (gene name); ENA2 (gene name); ENA5 (gene name); sodium transport ATPase (ambiguous); sodium-translocating P-type ATPase

Reaction
ATP + H2O + Na+[side 1] = ADP + phosphate + Na+[side 2]

Substrates
ATP; H2O; Na+[side 1]

Products
ADP; phosphate; Na+[side 2]

Comment
A P-type ATPase that undergoes covalent phosphorylation during the transport cycle. This enzyme from yeast is involved in the efflux of Na+, with one ion being exported per ATP hydrolysed. Some forms can also export Li+ ions. cf. EC 7.2.2.1, Na+-transporting two-sector ATPase and EC 7.2.2.4, ABC-type Na+ transporter.

Orthologs
P-type Na+/K+ transporter (ENA, K01536): budding yeast ENA5, ENA2, ENA1

History
EC 7.2.2.3 created 2000 as EC 3.6.3.7, modified 2001, transferred 20018 to EC 7.2.2.3

References
Wieland J et al. The PMR2 gene cluster encodes functionally distinct isoforms of a putative Na+ pump in the yeast plasma membrane. EMBO J 14:3870-82 (1995) PMID:7664728
Catty P et al. The complete inventory of the yeast Saccharomyces cerevisiae P-type transport ATPases. FEBS Lett 409:325-32 (1997) PMID:9224683
Benito B et al. Overexpression of the sodium ATPase of Saccharomyces cerevisiae: conditions for phosphorylation from ATP and Pi. Biochim Biophys Acta 1328:214-26 (1997) PMID:9315618
Saier MH Jr. Molecular phylogeny as a basis for the classification of transport proteins from bacteria, archaea and eukarya. Adv Microb Physiol 40:81-136 (1998) PMID:9889977
